iAT_PLT_636: IMP Biosynthesis
Organism: Homo sapiens
10 reactions and 6 genes.

1. Glutamine phosphoribosyldiphosphate amidotransferase (GLUPRT), EC 2.4.2.14
   L-Glutamine + H2O + 5-Phospho-alpha-D-ribose 1-diphosphate -> L-Glutamate + Diphosphate + 5-Phospho-beta-D-ribosylamine  (cytosol)
   Genes: PPAT

2. Phosphoribosylglycinamide synthase (PRAGSr), EC 6.3.4.13
   ATP + Glycine + 5-Phospho-beta-D-ribosylamine <-> ADP + N1-(5-Phospho-D-ribosyl)glycinamide + H+ + Phosphate  (cytosol)
   Genes: GART

3. Phosphoribosylglycinamide formyltransferase (GARFT), EC 2.1.2.2
   10-Formyltetrahydrofolate + N1-(5-Phospho-D-ribosyl)glycinamide <-> N2-Formyl-N1-(5-phospho-D-ribosyl)glycinamide + H+ + 5,6,7,8-Tetrahydrofolate  (cytosol)
   Genes: GART

4. Phosphoribosylformylglycinamidine synthase (PRFGS), EC 6.3.5.3
   ATP + N2-Formyl-N1-(5-phospho-D-ribosyl)glycinamide + L-Glutamine + H2O -> ADP + 2-(Formamido)-N1-(5-phospho-D-ribosyl)acetamidine + L-Glutamate + H+ + Phosphate  (cytosol)
   Genes: PFAS

5. Phosphoribosylaminoimidazole synthase (PRAIS), EC 6.3.3.1
   ATP + 2-(Formamido)-N1-(5-phospho-D-ribosyl)acetamidine -> ADP + 5-amino-1-(5-phospho-D-ribosyl)imidazole + 2 H+ + Phosphate  (cytosol)
   Genes: GART

6. Phosphoribosylaminoimidazole carboxylase (AIRCr), EC 4.1.1.21
   5-amino-1-(5-phospho-D-ribosyl)imidazole + CO2 <-> 5-amino-1-(5-phospho-D-ribosyl)imidazole-4-carboxylate + H+  (cytosol)
   Genes: PAICS

7. Phosphoribosylaminoimidazolesuccinocarboxamide synthase (PRASCSi), EC 6.3.2.6
   5-amino-1-(5-phospho-D-ribosyl)imidazole-4-carboxylate + L-Aspartate + ATP <-> (S)-2-[5-Amino-1-(5-phospho-D-ribosyl)imidazole-4-carboxamido]succinate + ADP + H+ + Phosphate  (cytosol)
   Genes: PAICS

8. Adenylosuccinate lyase (ADSL2r), EC 4.3.2.2
   (S)-2-[5-Amino-1-(5-phospho-D-ribosyl)imidazole-4-carboxamido]succinate -> 5-Amino-1-(5-Phospho-D-ribosyl)imidazole-4-carboxamide + Fumarate  (cytosol)
   Genes: ADSL

9. Phosphoribosylaminoimidazolecarboxamide formyltransferase (AICART), EC 2.1.2.3
   10-Formyltetrahydrofolate + 5-Amino-1-(5-Phospho-D-ribosyl)imidazole-4-carboxamide <-> 5-Formamido-1-(5-phospho-D-ribosyl)imidazole-4-carboxamide + 5,6,7,8-Tetrahydrofolate  (cytosol)
   Genes: ATIC

10. IMP cyclohydrolase (IMPC), EC 2.1.2.3, 3.5.4.10
   H2O + IMP <-> 5-Formamido-1-(5-phospho-D-ribosyl)imidazole-4-carboxamide  (cytosol)
   Genes: ATIC

Genes: PFAS, PAICS, GART, PPAT, ATIC, ADSL